Fatty acid biosynthesis in Enterobacter sp. (strain 638)

Class: Lipid metabolism

Member: 3-hydroxydecanoyl-[acyl-carrier-protein] dehydratase, gene fabA (Ent638_1466), UniProt A4W8W6, EC 4.2.1.59, 5.3.3.14
  a (3R)-hydroxyacyl-[ACP] = a (2E)-enoyl-[ACP] + H2O [RHEA:13097]
  (3R)-hydroxydecanoyl-[ACP] = (2E)-decenoyl-[ACP] + H2O [RHEA:41860]
  (2E)-decenoyl-[ACP] = (3Z)-decenoyl-[ACP] [RHEA:23568]
  Location: Cytoplasm
  Evidence for the pathway: by sequence model
Member: Beta-ketoacyl-[acyl-carrier-protein] synthase III, gene fabH (Ent638_1606), UniProt A4W9A5, EC 2.3.1.180
  malonyl-[ACP] + acetyl-CoA + H(+) = 3-oxobutanoyl-[ACP] + CO2 + CoA [RHEA:12080]
  Location: Cytoplasm
  Evidence for the pathway: by sequence model
